Pathway figure: Molecular mechanisms of lipid metabolism
Paper: Puerarin as a multi-targeted modulator of lipid metabolism: molecular mechanisms, therapeutic potential and prospects for nutritional translation. Shu Ou, et al. Front Nutr. 2025;12(NA). PMC12314662, F1
Automatic matches of the figure's words to Homo sapiens gene names (unchecked): HMGCR, PCSK9, LPL, CETP, LDLR, MAG

Caption: Molecular mechanisms of lipid metabolism. Diagram illustrating lipid metabolism pathways. The left section details the endogenous pathway involving liver processes, showing the uptake, synthesis, storage, and catabolism of lipid compounds such as cholesterol and triglycerides. The right section depicts the exogenous pathway, showing dietary fat absorption, bile acid micelle formation, and chylomicron creation in intestinal cells. Arrows indicate processes and interactions, with labels for molecules (such as SREBPs, PPARs, ChREBP, FXR, LXR, AMPK, and ncRNAs) and inhibitors (such as statins and PCSK9 inhibition) involved. The pathways are interconnected through enterohepatic circulation
